Pyrimidine nucleoside
KEGG compound C03169
Also called: N-D-Ribosylpyrimidine

[Properties]
Formula: C9H13N2O4
Exact mass: 213.0875
Mol weight: 213.21

[Reactions]
Pyrimidine nucleoside + H2O <=> Pyrimidine + D-Ribose + H+ (R02172, EC 3.2.2.8)
Pyrimidine nucleoside + Orthophosphate <=> Pyrimidine + alpha-D-Ribose 1-phosphate + H+ (R02298, EC 2.4.2.2)

[Comment]
Generic compound in reaction hierarchy

[Cross-references]
PubChem: 6052
ChEBI: 17124 177439 26440
J-GLOBAL: J2.740.869I
